Pathway figure: Therapeutic Efficacy of Curcumin Nanoparticles in Parkinson’s Disease: An Integrated Analysis of Network Pharmacology, Experimental Validation, and Gut Microbiota
Paper: Therapeutic Efficacy of Curcumin Nanoparticles in Parkinson’s Disease: An Integrated Analysis of Network Pharmacology, Experimental Validation, and Gut Microbiota. Runhong Mu, et al. Drug Des Devel Ther. 2026;20(NA). PMC13006185, F3
Candidate Homo sapiens genes, from OCR of the figure and alias matching: POR, AKT1, STAT3, CDK2, APP, EP300, GSK3B
Candidate Mus musculus genes, from OCR of the figure and alias matching: Por, Akt1, Stat3, Cdk2, App, Ep300, Gsk3b

Caption: Network Pharmacology Analysis of Drug-Target-Pathway-Disease network
